The Plasmodium Plasma Membrane Resident Transporter 1 (PMRT1) Family (TC 9.B.436)

Transporter Classification Database family. Class 9: Incompletely Characterized Transport Systems; subclass 9.B: Putative transport proteins. 3 transport systems.

9.B.436.1.1  The plasma membrane resident transporter 1 (PMRT1; PF3D7_1135300) of 409 aas and 8 TMSs in a 1 + 2 + 2 + 2 + 1 TMS arrangement. It is a unique Plasmodium-specific plasma membrane transporter that is essential for gametocytogenesis and functionally conserved within the genus Plasmodium (Wichers et al. 2022). Its transport function is not known.
Example: PMRT1 of Plasmodium falciparum
Protein: XP_001348034.1 - conserved Plasmodium membrane protein, unknown function - Plasmodium falciparum 3D7 - 8 TMS

9.B.436.1.2  Uncharacterized protein of 1350 aas and 7 or 8 N-terminal TMSs in a 1 + 2 + 2 + 2 + (1) arrangement, followed by a long hydrophylic domain, YYE_03023.
Example: UP of Plasmodium vinckei vinckei [.]
Protein: KEG02284.1 - hypothetical protein YYE_03023 - Plasmodium vinckei vinckei - 7 TMS

9.B.436.1.3  Uncharacterized protein of 416 aas and 8 TMSs in a 1 + 2 + 2 + 2 + 1 TMS arrangement. This protein is 85% identical to the N-terminal domain of the much larger protein listed under TC# 9.B.436.1.2.
Example: UP of Plasmodium chabaudi adami
Protein: SCM21388.1 - conserved Plasmodium membrane protein, unknown function - Plasmodium chabaudi adami - 8 TMS